Enzyme: hydroxyanthraquinone glucosyltransferase
EC 2.4.1.181
Class: Transferases > Glycosyltransferases > Hexosyltransferases
Systematic name: UDP-glucose:hydroxyanthraquinone O-glucosyltransferase
Also called: uridine diphosphoglucose-anthraquinone glucosyltransferase; anthraquinone-specific glucosyltransferase

## Reaction
* UDP-glucose + an hydroxyanthraquinone = UDP + a glucosyloxyanthraquinone

## Reactions in KEGG
* UDP-glucose + Hydroxyanthraquinone <=> UDP + Glucosyloxyanthraquinone (R04108)

## Substrates
* UDP-glucose; hydroxyanthraquinone

## Products
* UDP; glucosyloxyanthraquinone

## Comment
* A range of anthraquinones and some flavones can act as acceptors; best substrates are emodin, anthrapurpurin, quinizarin, 2,6-dihydroanthraquinone and 1,8-dihydroxyanthraquinone.

## History
* EC 2.4.1.181 created 1990

## References
* Khouri HE and Ibrahim RK. Purification and some properties of five anthraquinone-specific glucosyltransferases from Cinchona succiruba cell suspension culture. Phytochemistry 26:2531-2535 (1987)
